A biosynthetic gene cluster
Organism: Streptomyces argenteolus (NCBI taxon 67274)
Biosynthetic class: other, non-nrp beta-lactam
Locus: KF042303.1, positions 1-43761. Evidence linking the locus to the compound: Knock-out studies
Annotation: completeness unknown, quality questionable.

UV spectrometry was used as further evidence that cabapenem MM 4550 was in fact the product of the BGC in question. Structure was drawn in chemdraw. Other cabapenem compounds are produced by orthologous genes in other Streptomycin species, but cabapenem MM 4550 is the only secondary metabolite product of this BGC.

Genes, in cluster order
- AGU42409.1 (225 aa, - strand): hypothetical protein
- AGU42410.1 (475 aa, + strand): arabinofuranosidase
- cmmSu (AGU42411.1; 346 aa, - strand): CmmSu
- cmmE (AGU42412.1; 282 aa, + strand): CmmE. predicted role: biosynthetic, additional; domain order ECH
- cmmF (AGU42413.1; 338 aa, - strand): CmmF
- cmmG (AGU42414.1; 263 aa, - strand): CmmG. predicted role: biosynthetic, additional; domains PhyH
- cmmH (AGU42415.1; 229 aa, + strand): CmmH. predicted role: biosynthetic, additional
- cmmI (AGU42416.1; 466 aa, - strand): CmmI. predicted role: regulatory
- cmmJ (AGU42418.1; 487 aa, - strand): CmmJ. predicted role: transport
- cmmK (AGU42417.1; 680 aa, - strand): CmmK. predicted role: other
- cmmL (AGU42419.1; 390 aa, - strand): CmmL. predicted role: biosynthetic, additional; domains PF04055
- cmmM (AGU42420.1; 459 aa, - strand): CmmM. predicted role: biosynthetic; domains BLS, Asn_synthase
- cmmN (AGU42421.1; 369 aa, - strand): CmmN. predicted role: biosynthetic, additional; domains AMP-binding
- cmmO (AGU42422.1; 467 aa, - strand): CmmO
- cmmP (AGU42423.1; 482 aa, - strand): CmmP. predicted role: biosynthetic, additional; domains PF04055
- cmmQ (AGU42424.1; 259 aa, + strand): CmmQ. predicted role: biosynthetic, additional; domains PhyH
- cmm17 (AGU42425.1; 292 aa, + strand): Cmm17. predicted role: biosynthetic, additional; domain order ECH
- cmmR (AGU42426.1; 228 aa, - strand): CmmR
- cmmT (AGU42427.1; 388 aa, + strand): CmmT
- cmmS (AGU42428.1; 334 aa, - strand): CmmS
- cmmPah (AGU42429.1; 298 aa, + strand): CmmPah
- cmm22 (AGU42430.1; 227 aa, + strand): Cmm22. predicted role: regulatory
- cmm23 (AGU42431.1; 508 aa, + strand): Cmm23. predicted role: regulatory
- cmm24 (AGU42432.1; 237 aa, + strand): Cmm24
- orf25 (AGU42433.1; 1094 aa, - strand): Orf25. predicted role: biosynthetic, additional; domains Peptidase_S8
- orf26 (AGU42434.1; 1029 aa, + strand): Orf26
- orf27 (AGU42435.1; 294 aa, - strand): Orf27
- orf28 (AGU42436.1; 395 aa, + strand): Orf28. predicted role: other
- orf29 (AGU42437.1; 165 aa, - strand): Orf29. predicted role: regulatory

References: PMID 24420617, PMID 25399205, PMID 6968745

This cluster makes carbapenem MM4550 (MIBiG BGC0000842).

Compounds
- carbapenem MM4550: C13H18N2O9S2, 410.0454 Da; SMILES O=C1C(C(C)OS(=O)(O)=O)C2N1C(C(O)=O)C(S(/C=C/NC(C)=O)=O)C2; bioactivity: antibacterial; structure evidence: NMR; Mass spectrometry